Kinetic measurements of one enzymatic reaction
Homo sapiens: alcohol dehydrogenase (EC 1.1.1.1), ADH5 (P11766). Source: Hydrophobic anion activation of human liver chi chi alcohol dehydrogenase (PMID 2043614).
  forward direction; tissue liver; cofactor Zn2+; rate law Michaelis-Menten; pH 10, 25 °C; kcat 3.35 s^-1, kcat/Km(Octane-1,8-diol) 616.7 M^-1 s^-1, concentration(NAD+) 0.0025 M, Km(Octane-1,8-diol) 0.0055 M

Reaction: 2 NAD+ + Octane-1,8-diol <-> 2 NADH + 2 H+ + Octane-1,8-dial (SABIO-RK)